Desloratadine H1-Antihistamine Action
Source: PathBank, through Pathway Commons. Organism: Homo sapiens.
These relations were computed from reaction records, so a cited paper may support only one of the underlying steps.

Network:
histamine affects HRH1 [PMID 2419744, 11238657, 12147327, 16354729, 18360087, 23333628].
1-phosphatidyl-1D-myo-inositol 4,5-bisphosphate is consumed under control of PLCB1 [PMID 11672421, 11752597, 15219998, 15343367, 17376402].
1-phosphatidyl-1D-myo-inositol 4,5-bisphosphate is used to produce 1D-myo-inositol 1,4,5-trisphosphate [PMID 7486687, 10579907, 11399424, 11672421, 11752597, 13678960 and 5 more]; 1,2-diacyl-sn-glycerol.
PLCB1 controls production of 1D-myo-inositol 1,4,5-trisphosphate [PMID 1319997, 1328213, 1708307, 2558572, 3144974, 7683662 and 35 more]; 1,2-diacyl-sn-glycerol [PMID 1333955, 1374290, 1376928, 1599430, 1644792, 1705565 and 20 more].
ITPR1 controls transport of the chemical calcium(2+) [PMID 1693919, 11413485, 12471263, 15545263, 16920709, 17429043 and 5 more].
Found in complexes with one another: GNAQ, GNB1, GNG2, HRH1 [PMID 7972043, 9238069, 10518015, 15004227, 15782186, 16099817 and 3 more].
GNAQ interacts with PLCB1 [PMID 11753430, 12193606, 16754659].
NFKB1 interacts with PRKCB.

Genes (8): GNAQ, GNB1, GNG2, HRH1, ITPR1, NFKB1, PLCB1, PRKCB
Small molecules (5): 1,2-diacyl-sn-glycerol; 1-phosphatidyl-1D-myo-inositol 4,5-bisphosphate; 1D-myo-inositol 1,4,5-trisphosphate; calcium(2+); histamine